Chang2011_MetabolicNetworkReconstruction_ChlamydomonasReinhardtii (BioModels MODEL1106200000): genome-scale metabolic model of Chlamydomonas reinhardtii
This model is from the article:
Metabolic network reconstruction of Chlamydomonas offers insight into light-driven algal metabolism.
Roger L Chang, Lila Ghamsari,, Ani Manichaikul, Erik F Y Hom, Santhanam Balaji, Weiqi Fu, Yun Shen, Tong Hao, Bernhard Ø Palsson, Kourosh Salehi-Ashtiani & Jason A Papin Molecular Systems Biology 7:518; 2011 doi:10.1038/msb.2011.52
Metabolic network reconstruction encompasses existing knowledge about an organism's metabolism and genome annotation, providing a platform for omics data analysis and phenotype prediction. The model alga Chlamydomonas reinhardtii is employed to study diverse biological processes from photosynthesis to phototaxis. Recent heightened interest in this species results from an international movement to develop algal biofuels. Integrating biological and optical data, we reconstructed a genome-scale metabolic network for this alga and devised a novel light-modeling approach that enables quantitative growth prediction for a given light source, resolving wavelength and photon flux. We experimentally verified transcripts accounted for in the network and physiologically validated model function through simulation and generation of new experimental growth data, providing high confidence in network contents and predictive applications. The network offers insight into algal metabolism and potential for genetic engineering and efficient light source design, a pioneering resource for studying light-driven metabolism and quantitative systems biology.

The model has 2191 reactions, 1706 metabolites and 1088 genes. Metabolites by compartment: cytosol 675, chloroplast 457, mitochondria 265, glyoxysome 75, extra-organism 70, nucleus 50, thylakoid Lumen 45, Golgi Apparatus 26, eyespot 24, flagellum 19.

Subsystems (reactions, genes):
- Glycerolipid metabolism: 348, 49
- Transport, chloroplast: 119, 60
- Transport, mitochondria: 113, 60
- Purine metabolism: 112, 83
- Pyrimidine metabolism: 75, 46
- Glycerophospholipid metabolism: 73, 35
- Transport, extracellular: 65, 40
- Fatty acid biosynthesis: 59, 26
- Porphyrin and chlorophyll metabolism: 53, 49
- Biosynthesis of steroids: 51, 31
- Glycolysis / Gluconeogenesis: 49, 41
- Fatty acid metabolism: 46, 20
- Exchange: 45, 0
- Pyruvate metabolism: 44, 51
- Glycine, serine and threonine metabolism: 33, 38
- Carbon fixation: 33, 37
- Valine, leucine and isoleucine degradation: 33, 21
- Transport, glyoxysome: 32, 22
- Arginine and proline metabolism: 30, 19
- Methionine metabolism: 27, 23
- Phenylalanine, tyrosine and tryptophan biosynthesis: 27, 24
- Demand: 26, 0
- Inositol phosphate metabolism: 26, 13
- N-Glycan biosynthesis: 26, 17
- Histidine metabolism: 25, 12
- Valine, leucine and isoleucine biosynthesis: 25, 15
- Fatty acid elongation in mitochondria: 24, 7
- TCA cycle: 24, 21
- Glutamate metabolism: 23, 24
- Carotenoid biosynthesis: 23, 15
- O-Glycan biosynthesis: 23, 10
- Nitrogen metabolism: 22, 27
- Galactose metabolism: 22, 15
- Glyoxylate metabolism: 22, 33
- Pantothenate and CoA biosynthesis: 21, 18
- Propanoate metabolism: 21, 15
- Alanine and aspartate metabolism: 20, 28
- Butanoate metabolism: 19, 12
- Transport, thylakoid lumen: 18, 4
- Folate biosynthesis: 18, 12
- Pentose phosphate pathway: 18, 16
- Selenoamino acid metabolism: 18, 16
- Nicotinate and nicotinamide metabolism: 17, 12
- One carbon pool by folate: 16, 13
- Retinol metabolism: 16, 12
- Transport, nucleus: 15, 2
- Fructose and mannose metabolism: 15, 17
- Starch and sucrose metabolism: 15, 16
- Cysteine metabolism: 14, 20
- Riboflavin metabolism: 13, 11
- Vitamin B6 metabolism: 13, 11
- Spectral decomposition: 12, 0
- Transport, eyespot: 12, 0
- Biosynthesis of unsaturated fatty acids: 12, 12
- beta-Alanine metabolism: 11, 12
- Drug metabolism - cytochrome P450: 11, 6
- CO2 fixation: 11, 18
- Amino sugar and nucleotide sugar metabolism: 10, 10
- Urea cycle and metabolism of amino groups: 10, 7
- Drug metabolism - other enzymes: 10, 13
- Sphingolipid metabolism: 10, 8
- Cysteine and methionine metabolism: 9, 12
- Sulfur metabolism: 9, 21
- Lysine biosynthesis: 9, 11
- Oxidative phosphorylation: 9, 49
- Reactions with no subsystem: 9, 57
- Polyamine metabolism: 8, 7
- Starch metabolism: 7, 20
- Transport, flagella: 7, 6
- Transport, Golgi: 7, 1
- Glutathione metabolism: 7, 5
- Tyrosine metabolism: 7, 8
- Cofactor recycling: 4, 10
- Linoleic acid metabolism: 4, 2
- Biomass: 3, 0
- Ascorbate and aldarate metabolism: 3, 4
- Terpenoid backbone biosynthesis: 3, 1
- Urea degradation: 3, 2
- High-mannose type N-glycan biosynthesis: 2, 2
- Methane metabolism: 2, 3
- Protein synthesis: 1, 0
- ATP maintenance: 1, 0
- Tryptophan metabolism: 1, 2

Biomass reaction spectral decomposition of growth room: photon (380 to 750 nm, visible spectrum) [extra-organism] => 4.11266e-05 photon (281 to 306 nm, UVB) [cytosol] + 0.0754123 photon (406 to 454 nm, indigo/blue) [thylakoid Lumen] + 0.117406 photon (378 to 482 nm, violet/blue) [thylakoid Lumen] + 0.0830332 photon (417 to 472 nm, indigo/blue) [chloroplast] + 0.0941283 photon (451 to 526 nm, blue/green) [eyespot] + 0.20333 photon (608 to 666 nm, orange/red) [chloroplast] + 0.0570026 photon (659 to 684 nm, red) [thylakoid Lumen] + 0.0643077 photon (662 to 691 nm, red) [thylakoid Lumen]

Biomass reaction Biomass (autotrophic): 0.0370622 Acetate [cytosol] + 0.000504182 alpha-Carotene [chloroplast] + 0.273747 L-Alanine [cytosol] + 0.000100836 Antheraxanthin [thylakoid Lumen] + 0.524141 L-Arabinose [cytosol] + 0.150197 L-Arginine [cytosol] + 0.067831 L-Asparagine [cytosol] + 0.067831 L-Aspartate [cytosol] + 0.001185 2'-O-all-cis-5,9,12,15-octadecatetraenoyl-sulfoquinovosyldiacylglycerol (2'-18:4(5,9,12,15)/18:1(11Z)/16:0) [cytosol] + 0.001185 2'-O-all-cis-5,9,12,15-octadecatetraenoyl-sulfoquinovosyldiacylglycerol (2'-18:4(5,9,12,15)/18:1(9Z)/16:0) [cytosol] + 0.00118721 2'-O-all-cis-5,9,12,15-octadecatetraenoyl-sulfoquinovosyldiacylglycerol (2'-18:4(5,9,12,15)/18:2(9Z,12Z)/16:0) [cytosol] + 0.00118944 2'-O-all-cis-5,9,12,15-octadecatetraenoyl-sulfoquinovosyldiacylglycerol (2'-18:4(5,9,12,15)/18:3(9Z,12Z,15Z)/16:0) [cytosol] + 0.00118279 2'-O-all-cis-5,9,12-octadecatrienoyl-sulfoquinovosyldiacylglycerol (2'-18:3(5,9,12)/18:1(11Z)/16:0) [cytosol] + 0.00118279 2'-O-all-cis-5,9,12-octadecatrienoyl-sulfoquinovosyldiacylglycerol (2'-18:3(5,9,12)/18:1(9Z)/16:0) [cytosol] + 0.001185 2'-O-all-cis-5,9,12-octadecatrienoyl-sulfoquinovosyldiacylglycerol (2'-18:3(5,9,12)/18:2(9Z,12Z)/16:0) [cytosol] + 0.00118722 2'-O-all-cis-5,9,12-octadecatrienoyl-sulfoquinovosyldiacylglycerol (2'-18:3(5,9,12)/18:3(9Z,12Z,15Z)/16:0) [cytosol] + 29.9486 ATP [cytosol] + 0.0252635 Butyrate (n-C4:0) [cytosol] + 0.00141171 beta-Carotene [thylakoid Lumen] + 0.0100836 Chlorophyll a [thylakoid Lumen] + 0.0165469 Chlorophyll b [thylakoid Lumen] + 0.104206 CTP [cytosol] + 0.00242254 L-Cysteine [cytosol] + 0.00217969 dATP [cytosol] + 0.00387501 dCTP [cytosol] + 0.0017281 Digalactosyldiacylglycerol (1-(9Z)-octadecenoyl,2-hexadecanoyl, 18:1(9Z)/16:0) [chloroplast] + 0.000299752 Digalactosyldiacylglycerol (1-(9Z)-octadecenoyl,2-(7Z)-hexadecenoyl, 18:1(9Z)/16:1(7Z)) [chloroplast] + 0.000299752 Digalactosyldiacylglycerol (1-(9Z)-octadecenoyl,2-(9Z)-hexadecenoyl, 18:1(9Z)/16:1(9Z)) [chloroplast] + 0.000400552 Digalactosyldiacylglycerol (1-(9Z)-octadecenoyl,2-(7Z,10Z)-hexadecadienoyl, 18:1(9Z)/16:2(7Z,10Z)) [chloroplast] + 0.000200717 Digalactosyldiacylglycerol (1-(9Z)-octadecenoyl,2-(4Z,7Z,10Z)-hexadecatrienoyl, 18:1(9Z)/16:3(4Z,7Z,10Z)) [chloroplast] + 0.000200717 Digalactosyldiacylglycerol (1-(9Z)-octadecenoyl,2-(7Z,10Z,13Z)-hexadecatrienoyl, 18:1(9Z)/16:3(7Z,10Z,13Z)) [chloroplast] + 0.00333054 Digalactosyldiacylglycerol (1-(9Z,12Z)-octadecadienoyl,2-hexadecanoyl, 18:2(9Z,12Z)/16:0) [chloroplast] + 0.00030041 Digalactosyldiacylglycerol (1-(9Z,12Z)-octadecadienoyl,2-(7Z)-hexadecenoyl, 18:2(9Z,12Z)/16:1(7Z)) [chloroplast] + 0.00030041 Digalactosyldiacylglycerol (1-(9Z,12Z)-octadecadienoyl,2-(9Z)-hexadecenoyl, 18:2(9Z,12Z)/16:1(9Z)) [chloroplast] + 0.000535244 Digalactosyldiacylglycerol (1-(9Z,12Z)-octadecadienoyl,2-(7Z,10Z)-hexadecadienoyl, 18:2(9Z,12Z)/16:2(7Z,10Z)) [chloroplast] + 0.000268213 Digalactosyldiacylglycerol (1-(9Z,12Z)-octadecadienoyl,2-(4Z,7Z,10Z)-hexadecatrienoyl, 18:2(9Z,12Z)/16:3(4Z,7Z,10Z)) [chloroplast] + 0.000268213 Digalactosyldiacylglycerol (1-(9Z,12Z)-octadecadienoyl,2-(7Z,10Z,13Z)-hexadecatrienoyl, 18:2(9Z,12Z)/16:3(7Z,10Z,13Z)) [chloroplast] + 0.00240328 Digalactosyldiacylglycerol (1-(9Z,12Z,15Z)-octadecatrienoyl,2-hexadecanoyl, 18:3(9Z,12Z,15Z)/16:0) [chloroplast] + 0.000536431 Digalactosyldiacylglycerol (1-(9Z,12Z,15Z)-octadecatrienoyl,2-(7Z,10Z)-hexadecadienoyl, 18:3(9Z,12Z,15Z)/16:2(7Z,10Z)) [chloroplast] + 0.000739223 Digalactosyldiacylglycerol (1-(9Z,12Z,15Z)-octadecatrienoyl,2-(4Z,7Z,10Z)-hexadecatrienoyl, 18:3(9Z,12Z,15Z)/16:3(4Z,7Z,10Z)) [chloroplast] + 0.000739223 Digalactosyldiacylglycerol (1-(9Z,12Z,15Z)-octadecatrienoyl,2-(7Z,10Z,13Z)-hexadecatrienoyl, 18:3(9Z,12Z,15Z)/16:3(7Z,10Z,13Z)) [chloroplast] + 0.000269407 Digalactosyldiacylglycerol (1-(9Z,12Z,15Z)-octadecatrienoyl,2-(4Z,7Z,10Z,13Z)-hexadecatetraenoyl, 18:3(9Z,12Z,15Z)/16:4(4Z,7Z,10Z,13Z)) [chloroplast] + 0.00387501 dGTP [cytosol] + 7.6956e-05 diacylglyceryl-N,N,N-trimethylhomoserine (16:0/18:1(11Z)) [cytosol] + 7.6956e-05 diacylglyceryl-N,N,N-trimethylhomoserine (16:0/18:1(9Z)) [cytosol] + 0.00111119 diacylglyceryl-N,N,N-trimethylhomoserine (16:0/18:2(9Z,12Z)) [cytosol] + 0.00389987 diacylglyceryl-N,N,N-trimethylhomoserine (16:0/18:3(5Z,9Z,12Z)) [cytosol] + 0.00209495 diacylglyceryl-N,N,N-trimethylhomoserine (16:0/18:4(5Z,9Z,12Z,15Z)) [cytosol] + 7.43346e-05 diacylglyceryl-N,N,N-trimethylhomoserine (18:1(11Z)/18:1(11Z)) [cytosol] + 7.43346e-05 diacylglyceryl-N,N,N-trimethylhomoserine (18:1(11Z)/18:1(9Z)) [cytosol] + 0.000201233 diacylglyceryl-N,N,N-trimethylhomoserine (18:1(11Z)/18:2(9Z,12Z)) [cytosol] + 0.000403535 diacylglyceryl-N,N,N-trimethylhomoserine (18:1(11Z)/18:3(5Z,9Z,12Z)) [cytosol] + 0.000269737 diacylglyceryl-N,N,N-trimethylhomoserine (18:1(11Z)/18:4(5Z,9Z,12Z,15Z)) [cytosol] + 7.43346e-05 diacylglyceryl-N,N,N-trimethylhomoserine (18:1(9Z)/18:1(11Z)) [cytosol] + 7.43346e-05 diacylglyceryl-N,N,N-trimethylhomoserine (18:1(9Z)/18:1(9Z)) [cytosol] + 0.000201233 diacylglyceryl-N,N,N-trimethylhomoserine (18:1(9Z)/18:2(9Z,12Z)) [cytosol] + 0.000403535 diacylglyceryl-N,N,N-trimethylhomoserine (18:1(9Z)/18:3(5Z,9Z,12Z)) [cytosol] + 0.000269737 diacylglyceryl-N,N,N-trimethylhomoserine (18:1(9Z)/18:4(5Z,9Z,12Z,15Z)) [cytosol] + 7.45306e-05 diacylglyceryl-N,N,N-trimethylhomoserine (18:2(9Z,12Z)/18:1(11Z)) [cytosol] + 7.45306e-05 diacylglyceryl-N,N,N-trimethylhomoserine (18:2(9Z,12Z)/18:1(9Z)) [cytosol] + 0.00040353 diacylglyceryl-N,N,N-trimethylhomoserine (18:2(9Z,12Z)/18:2(9Z,12Z)) [cytosol] + 0.00161842 diacylglyceryl-N,N,N-trimethylhomoserine (18:2(9Z,12Z)/18:3(5Z,9Z,12Z)) [cytosol] + 7.5126e-05 diacylglyceryl-N,N,N-trimethylhomoserine (18:2(9Z,12Z)/18:4(5Z,9Z,12Z,15Z)) [cytosol] + 0.000336279 diacylglyceryl-N,N,N-trimethylhomoserine (18:3(9Z,12Z,15Z)/18:1(11Z)) [cytosol] + 0.000336279 diacylglyceryl-N,N,N-trimethylhomoserine (18:3(9Z,12Z,15Z)/18:1(9Z)) [cytosol] + 0.00108183 diacylglyceryl-N,N,N-trimethylhomoserine (18:3(9Z,12Z,15Z)/18:3(5Z,9Z,12Z)) [cytosol] + 0.000406767 diacylglyceryl-N,N,N-trimethylhomoserine (18:3(9Z,12Z,15Z)/18:4(5Z,9Z,12Z,15Z)) [cytosol] + 0.00217969 dTTP [cytosol] + 0.696996 D-Galactose [cytosol] + 0.081155 L-Glutamine [cytosol] + 0.081155 L-Glutamate [cytosol] + 0.102958 Glycine [cytosol] + 0.0120835 Glycerol [cytosol] + 0.104206 GTP [cytosol] + 29.89 H2O [cytosol] + 0.00121127 L-Histidine [cytosol] + 0.0327043 L-Isoleucine [cytosol] + 0.0823663 L-Leucine [cytosol] + 0.000655436 Loroxanthin [thylakoid Lumen] + 0.00126045 Lutein [thylakoid Lumen] + 0.018169 L-Lysine [cytosol] + 0.328363 D-Mannose [cytosol] + 0.00242254 L-Methionine [cytosol] + 0.000200493 Monogalactosyldiacylglycerol (1-(9Z,12Z)-octadecadienoyl,2-hexadecanoyl, 18:2(9Z,12Z)/16:0) [chloroplast] + 0.00020103 Monogalactosyldiacylglycerol (1-(9Z,12Z)-octadecadienoyl,2-(7Z)-hexadecenoyl, 18:2(9Z,12Z)/16:1(7Z)) [chloroplast] + 0.00020103 Monogalactosyldiacylglycerol (1-(9Z,12Z)-octadecadienoyl,2-(9Z)-hexadecenoyl, 18:2(9Z,12Z)/16:1(9Z)) [chloroplast] + 0.000403142 Monogalactosyldiacylglycerol (1-(9Z,12Z)-octadecadienoyl,2-(7Z,10Z)-hexadecadienoyl, 18:2(9Z,12Z)/16:2(7Z,10Z)) [chloroplast] + 0.000404224 Monogalactosyldiacylglycerol (1-(9Z,12Z)-octadecadienoyl,2-(4Z,7Z,10Z)-hexadecatrienoyl, 18:2(9Z,12Z)/16:3(4Z,7Z,10Z)) [chloroplast] + 0.000404224 Monogalactosyldiacylglycerol (1-(9Z,12Z)-octadecadienoyl,2-(7Z,10Z,13Z)-hexadecatrienoyl, 18:2(9Z,12Z)/16:3(7Z,10Z,13Z)) [chloroplast] + 0.00324254 Monogalactosyldiacylglycerol (1-(9Z,12Z)-octadecadienoyl,2-(4Z,7Z,10Z,13Z)-hexadecatetraenoyl, 18:2(9Z,12Z)/16:4(4Z,7Z,10Z,13Z)) [chloroplast] + 0.00020103 Monogalactosyldiacylglycerol (1-(9Z,12Z,15Z)-octadecatrienoyl,2-hexadecanoyl, 18:3(9Z,12Z,15Z)/16:0) [chloroplast] + 0.00040423 Monogalactosyldiacylglycerol (1-(9Z,12Z,15Z)-octadecatrienoyl,2-(7Z,10Z)-hexadecadienoyl, 18:3(9Z,12Z,15Z)/16:2(7Z,10Z)) [chloroplast] + 0.00324254 Monogalactosyldiacylglycerol (1-(9Z,12Z,15Z)-octadecatrienoyl,2-(4Z,7Z,10Z)-hexadecatrienoyl, 18:3(9Z,12Z,15Z)/16:3(4Z,7Z,10Z)) [chloroplast] + 0.00324254 Monogalactosyldiacylglycerol (1-(9Z,12Z,15Z)-octadecatrienoyl,2-(7Z,10Z,13Z)-hexadecatrienoyl, 18:3(9Z,12Z,15Z)/16:3(7Z,10Z,13Z)) [chloroplast] + 0.0284491 Monogalactosyldiacylglycerol (1-(9Z,12Z,15Z)-octadecatrienoyl,2-(4Z,7Z,10Z,13Z)-hexadecatetraenoyl, 18:3(9Z,12Z,15Z)/16:4(4Z,7Z,10Z,13Z)) [chloroplast] + 0.0005546 Neoxanthin [thylakoid Lumen] + 0.00191944 1-Phosphatidyl-D-myo-inositol (1-(11Z)-octadecenoyl,2-hexadecanoyl, 18:1(11Z)/16:0) [cytosol] + 0.000258387 1-Phosphatidyl-D-myo-inositol (1-(9Z)-octadecenoyl,2-hexadecanoyl, 18:1(9Z)/16:0) [cytosol] + 0.00234571 phosphatidylethanolamine (18:0/18:3(5Z,9Z,12Z)) [cytosol] + 0.000653357 phosphatidylethanolamine (18:0/18:4(5Z,9Z,12Z,15Z)) [cytosol] + 0.00310733 phosphatidylethanolamine (18:1(11Z)/18:3(5Z,9Z,12Z)) [cytosol] + 0.000127175 phosphatidylethanolamine (18:1(11Z)/18:4(5Z,9Z,12Z,15Z)) [cytosol] + 9.41615e-05 phosphatidylethanolamine (18:1(9Z)/18:3(5Z,9Z,12Z)) [cytosol] + 3.85379e-06 phosphatidylethanolamine (18:1(9Z)/18:4(5Z,9Z,12Z,15Z)) [cytosol] + 0.000196544 phosphatidylethanolamine (18:2(9Z,12Z)/18:3(5Z,9Z,12Z)) [cytosol] + 0.000611114 Phosphatidylglycerol (1-(11Z)-octadecenoyl,2-hexadecanoyl, 18:1(11Z)/16:0) [chloroplast] + 0.000449362 Phosphatidylglycerol (1-(11Z)-octadecenoyl,2-(3E)-hexadecenoyl, 18:1(11Z)/16:1(3E)) [chloroplast] + 0.000611114 Phosphatidylglycerol (1-(9Z)-octadecenoyl,2-hexadecanoyl, 18:1(9Z)/16:0) [chloroplast] + 0.000449362 Phosphatidylglycerol (1-(9Z)-octadecenoyl,2-(3E)-hexadecenoyl, 18:1(9Z)/16:1(3E)) [chloroplast] + 0.00073531 Phosphatidylglycerol (1-(9Z,12Z)-octadecadienoyl,2-hexadecanoyl, 18:2(9Z,12Z)/16:0) [chloroplast] + 0.00335883 Phosphatidylglycerol (1-(9Z,12Z)-octadecadienoyl,2-(3E)-hexadecenoyl, 18:2(9Z,12Z)/16:1(3E)) [chloroplast] + 0.000737304 Phosphatidylglycerol (1-(9Z,12Z,15Z)-octadecatrienoyl,2-hexadecanoyl, 18:3(9Z,12Z,15Z)/16:0) [chloroplast] + 0.00123218 Phosphatidylglycerol (1-(9Z,12Z,15Z)-octadecatrienoyl,2-(3E)-hexadecenoyl, 18:3(9Z,12Z,15Z)/16:1(3E)) [chloroplast] + 0.0339155 L-Phenylalanine [cytosol] + 0.030046 Propionate (n-C3:0) [cytosol] + 0.0472395 L-Proline [cytosol] + 1.03784e-06 Rhodopsin [eyespot] + 0.0205916 L-Serine [cytosol] + 0.00244536 Sulfoquinovosyldiacylglycerol (dihexadecanoyl, n-C16:0) [chloroplast] + 0.000483215 Sulfoquinovosyldiacylglycerol (1-(11Z)-octadecenoyl,2-hexadecanoyl, 18:1(11Z)/16:0) [chloroplast] + 0.000483215 Sulfoquinovosyldiacylglycerol (1-(9Z)-octadecenoyl,2-hexadecanoyl, 18:1(9Z)/16:0) [chloroplast] + 0.000726603 Sulfoquinovosyldiacylglycerol (1-(9Z,12Z)-octadecadienoyl,2-hexadecanoyl, 18:2(9Z,12Z)/16:0) [chloroplast] + 0.000776961 Sulfoquinovosyldiacylglycerol (1-(9Z,12Z,15Z)-octadecatrienoyl,2-hexadecanoyl, 18:3(9Z,12Z,15Z)/16:0) [chloroplast] + 0.00640793 starch n=300 repeat units (80 repeat units amylose, 220 repeat units amylopectin, corresponds to maize starch) [chloroplast] + 0.00132863 Triacylglycerol (16:0/18:1(11Z)/16:0) [cytosol] + 0.00128536 Triacylglycerol (16:0/18:1(11Z)/18:0) [cytosol] + 0.00128838 Triacylglycerol (16:0/18:1(11Z)/18:1(11Z)) [cytosol] + 0.00128838 Triacylglycerol (16:0/18:1(11Z)/18:1(9Z)) [cytosol] + 0.00129445 Triacylglycerol (16:0/18:1(11Z)/18:3(5Z,9Z,12Z)) [cytosol] + 0.0012975 Triacylglycerol (16:0/18:1(11Z)/18:4(5Z,9Z,12Z,15Z)) [cytosol] + 0.00132863 Triacylglycerol (16:0/18:1(9Z)/16:0) [cytosol] + 0.00128536 Triacylglycerol (16:0/18:1(9Z)/18:0) [cytosol] + 0.00128838 Triacylglycerol (16:0/18:1(9Z)/18:1(11Z)) [cytosol] + 0.00128838 Triacylglycerol (16:0/18:1(9Z)/18:1(9Z)) [cytosol] + 0.00129445 Triacylglycerol (16:0/18:1(9Z)/18:3(5Z,9Z,12Z)) [cytosol] + 0.0012975 Triacylglycerol (16:0/18:1(9Z)/18:4(5Z,9Z,12Z,15Z)) [cytosol] + 0.00128536 Triacylglycerol (18:0/18:1(9Z)/16:0) [cytosol] + 0.00124483 Triacylglycerol (18:0/18:1(9Z)/18:0) [cytosol] + 0.00124766 Triacylglycerol (18:0/18:1(9Z)/18:1(11Z)) [cytosol] + 0.00124766 Triacylglycerol (18:0/18:1(9Z)/18:1(9Z)) [cytosol] + 0.00125335 Triacylglycerol (18:0/18:1(9Z)/18:3(5Z,9Z,12Z)) [cytosol] + 0.00125621 Triacylglycerol (18:0/18:1(9Z)/18:4(5Z,9Z,12Z,15Z)) [cytosol] + 0.00128838 Triacylglycerol (18:1(11Z)/18:1(11Z)/16:0) [cytosol] + 0.00124766 Triacylglycerol (18:1(11Z)/18:1(11Z)/18:0) [cytosol] + 0.00125051 Triacylglycerol (18:1(11Z)/18:1(11Z)/18:1(11Z)) [cytosol] + 0.00125051 Triacylglycerol (18:1(11Z)/18:1(11Z)/18:1(9Z)) [cytosol] + 0.00125622 Triacylglycerol (18:1(11Z)/18:1(11Z)/18:3(5Z,9Z,12Z)) [cytosol] + 0.0012591 Triacylglycerol (18:1(11Z)/18:1(11Z)/18:4(5Z,9Z,12Z,15Z)) [cytosol] + 0.00128838 Triacylglycerol (18:1(11Z)/18:1(9Z)/16:0) [cytosol] + 0.00124766 Triacylglycerol (18:1(11Z)/18:1(9Z)/18:0) [cytosol] + 0.00125051 Triacylglycerol (18:1(11Z)/18:1(9Z)/18:1(11Z)) [cytosol] + 0.00125051 Triacylglycerol (18:1(11Z)/18:1(9Z)/18:1(9Z)) [cytosol] + 0.00125622 Triacylglycerol (18:1(11Z)/18:1(9Z)/18:3(5Z,9Z,12Z)) [cytosol] + 0.0012591 Triacylglycerol (18:1(11Z)/18:1(9Z)/18:4(5Z,9Z,12Z,15Z)) [cytosol] + 0.00128838 Triacylglycerol (18:1(9Z)/18:1(11Z)/16:0) [cytosol] + 0.00124766 Triacylglycerol (18:1(9Z)/18:1(11Z)/18:0) [cytosol] + 0.00125051 Triacylglycerol (18:1(9Z)/18:1(11Z)/18:1(11Z)) [cytosol] + 0.00125051 Triacylglycerol (18:1(9Z)/18:1(11Z)/18:1(9Z)) [cytosol] + 0.00125622 Triacylglycerol (18:1(9Z)/18:1(11Z)/18:3(5Z,9Z,12Z)) [cytosol] + 0.0012591 Triacylglycerol (18:1(9Z)/18:1(11Z)/18:4(5Z,9Z,12Z,15Z)) [cytosol] + 0.00128838 Triacylglycerol (18:1(9Z)/18:1(9Z)/16:0) [cytosol] + 0.00124766 Triacylglycerol (18:1(9Z)/18:1(9Z)/18:0) [cytosol] + 0.00125051 Triacylglycerol (18:1(9Z)/18:1(9Z)/18:1(11Z)) [cytosol] + 0.00125051 Triacylglycerol (18:1(9Z)/18:1(9Z)/18:1(9Z)) [cytosol] + 0.00125622 Triacylglycerol (18:1(9Z)/18:1(9Z)/18:3(5Z,9Z,12Z)) [cytosol] + 0.0012591 Triacylglycerol (18:1(9Z)/18:1(9Z)/18:4(5Z,9Z,12Z,15Z)) [cytosol] + 0.0823663 L-Threonine [cytosol] + 0.00121127 L-Tryptophan [cytosol] + 0.00121127 L-Tyrosine [cytosol] + 0.0586156 UTP [cytosol] + 0.0593522 L-Valine [cytosol] + 0.000352927 Violaxanthin [thylakoid Lumen] + 0.000302509 Zeaxanthin [thylakoid Lumen] => 29.89 ADP [cytosol] + 29.89 H+ [cytosol] + 29.89 Phosphate [cytosol]